ADORA2A-GRM5 complex
Homo sapiens, CORUM

Synonyms: Adenosine receptor A2a-metabotropic glutamate receptor 5 complex; A2A-mGluR5 complex
Functions: G protein-coupled adenosine receptor signaling pathway; G protein-coupled receptor signaling pathway; cAMP-mediated signaling; neuronal signal transduction; G protein-coupled purinergic nucleotide receptor signaling pathway; calcium ion homeostasis; ERK1 and ERK2 cascade
Cell line: HEK-293 cells
Purification: coimmunoprecipitation
Reference: PMID 12189203

Subunits (2):
- ADORA2A (adenosine A2a receptor): Adenosine receptor A2a
- GRM5 (glutamate metabotropic receptor 5): Metabotropic glutamate receptor 5
